Reactions and enzymes of one metabolic pathway
1. phosphonoacetaldehyde + H2O = acetaldehyde + phosphate
   enzyme: phosphonoacetaldehyde hydrolase (EC 3.11.1.1)
   note: natural substrates
   ids: KEGG R00747; MetaCyc PHOSPHONOACETALDEHYDE-HYDROLASE-RXN; SABIO-RK 1106; BRENDA BR26094
2. phosphonoacetaldehyde + NAD+ + H2O = phosphonoacetate + NADH + H+
   enzyme:  (EC 1.2.1); aldehyde dehydrogenase (NAD+) (EC 1.2.1.3) [Homo sapiens ALDH1A1, ALDH1B1, ALDH3A2, ALDH3B2, ALDH7A1, ALDH9A1, ALDH2; Mus musculus Aldh1a1, Aldh1a7, Aldh1b1, Aldh3a2, Aldh3b2, Aldh3b3, Aldh7a1, Aldh9a1, Aldh2; Saccharomyces cerevisiae S288C ALD2, ALD3, HFD1; Arabidopsis thaliana ALDH22A1, ALDH2B4, ALDH2B7, ALDH2C4, ALDH3F1, ALDH3H1, ALDH3I1, ALDH7B4; Bacillus subtilis subsp. subtilis str. 168 ywdH, aldX, dhaS, aldY]
   note: The reaction equation is based on |CITS: [21543322]| and analogous |FRAME: NAD|-dependent reactions under EC 1.2.1.-.; natural substrates
   ids: KEGG R04251; MetaCyc RXN-12513; BRENDA BS429362
3. phosphonoacetaldehyde + NADPH + H+ = 2-hydroxyethylphosphonate + NADP+
   enzyme: no enzyme assigned; phosphonoacetaldehyde reductase (NADH) (EC 1.1.1.309); phosphonoacetaldehyde reductase (acceptor) (EC 1.1.99.B6)
   note: PnAA reductase; natural substrates
   ids: KEGG R08861; BRENDA BS410091
4. Phosphonoacetaldehyde <=> Rhizocticin B
   enzyme: no enzyme assigned
   note: multi-step reaction; natural substrates, multi-step reaction
   ids: KEGG R08883
5. Phosphonoacetaldehyde <=> Rhizocticin A
   enzyme: no enzyme assigned
   note: multi-step reaction; natural substrates, multi-step reaction
   ids: KEGG R08884
6. Phosphonoacetaldehyde <=> Rhizocticin C
   enzyme: no enzyme assigned
   note: multi-step reaction; natural substrates, multi-step reaction
   ids: KEGG R08885
7. Phosphonoacetaldehyde <=> Rhizocticin D
   enzyme: no enzyme assigned
   note: multi-step reaction; natural substrates, multi-step reaction
   ids: KEGG R08886
8. (2-aminoethyl)phosphonate + pyruvate = 2-phosphonoacetaldehyde + L-alanine
   enzyme: beta-alanine-pyruvate transaminase (EC 2.6.1.18) [Homo sapiens AGXT2; Mus musculus Agxt2]; 2-aminoethylphosphonate-pyruvate transaminase (EC 2.6.1.37)
   note: natural substrates
   ids: KEGG R04152; MetaCyc 2.6.1.37-RXN; BRENDA BR47396
9. CTP + (2-aminoethyl)phosphonate = diphosphate + CMP-(2-aminoethyl)phosphonate
   enzyme: (2-aminoethyl)phosphonate cytidylyltransferase (EC 2.7.7.107); ethanolamine-phosphate cytidylyltransferase (EC 2.7.7.14) [Homo sapiens PCYT2; Mus musculus Pcyt2; Saccharomyces cerevisiae S288C ECT1; Arabidopsis thaliana PECT1]
   note: natural substrates
   ids: KEGG R04247; MetaCyc RXN-21313; BRENDA BR53371
10. phosphoenolpyruvate = 3-phosphonopyruvate
   enzyme: phosphoenolpyruvate mutase (EC 5.4.2.9)
   note: natural substrates
   ids: KEGG R00661; MetaCyc PHOSPHOENOLPYRUVATE-MUTASE-RXN; BRENDA BR48374
11. acetyl-CoA + phosphinothricin = CoA + N-acetylphosphinothricin
   enzyme: phosphinothricin acetyltransferase (EC 2.3.1.183) [Bacillus subtilis subsp. subtilis str. 168 ywnH]
   note: natural substrates
   ids: KEGG R08938; MetaCyc RXN-9382; SABIO-RK 14593; BRENDA BR48843
12. acetyl-CoA + H2O + 3-(hydroxyphosphinoyl)pyruvate = phosphinomethylmalate + CoA
   enzyme: 2-phosphinomethylmalate synthase (EC 2.3.3.18)
   note: 2-phosphinomethylmalic acid synthase; natural substrates
   ids: KEGG R08870; MetaCyc RXN-10829; BRENDA BR51965
13. Demethylphosphinothricin + Acetyl-CoA <=> N-Acetyldemethylphosphinothricin + CoA
   enzyme: phosphinothricin acetyltransferase (EC 2.3.1.183) [Bacillus subtilis subsp. subtilis str. 168 ywnH]
   note: phosphinothricin acetyltransferase; natural substrates
   ids: KEGG R08871; MetaCyc RXN-10837
14. CTP + phosphonoformate = CMP-5'-phosphonoformate + diphosphate
   enzyme: phosphonoformate cytidylyltransferase (EC 2.7.7.93)
   note: cytidylyltransferase; natural substrates
   ids: KEGG R08867; MetaCyc RXN-10834; BRENDA BR51763
15. CTP + N-Trimethyl-2-aminoethylphosphonate <=> Diphosphate + CMP-N-trimethyl-2-aminoethylphosphonate
   enzyme: choline-phosphate cytidylyltransferase (EC 2.7.7.15) [Homo sapiens PCYT1A, PCYT1B; Mus musculus Pcyt1a, Pcyt1b; Saccharomyces cerevisiae S288C PCT1; Arabidopsis thaliana CCT1, CCT2]
   note: natural substrates
   ids: KEGG R02590
16. N-Dimethyl-2-aminoethylphosphonate + Activated methyl group <=> N-Trimethyl-2-aminoethylphosphonate
   enzyme: no enzyme assigned
   note: incomplete reaction; natural substrates
   ids: KEGG R02592
17. 3-Phosphonopyruvate + L-Glutamate <=> 2-Amino-3-phosphonopropanoate + 2-Oxoglutarate
   enzyme:  (EC 2.6.1)
   note: natural substrates
   ids: KEGG R04051
18. 2-Aminoethylphosphonate <=> N-Monomethyl-2-aminoethylphosphonate
   enzyme: no enzyme assigned
   note: incomplete reaction; natural substrates
   ids: KEGG R04250
19. 2-Aminoethylphosphonate <=> Ciliatocholate
   enzyme: no enzyme assigned
   note: incomplete reaction; natural substrates
   ids: KEGG R04252
20. CMP-2-aminoethylphosphonate + 1,2-Diacyl-sn-glycerol <=> CMP + Diacylglyceryl-2-aminoethylphosphonate
   enzyme: ethanolaminephosphotransferase (EC 2.7.8.1) [Homo sapiens CEPT1, SELENOI; Mus musculus Cept1, Selenoi; Saccharomyces cerevisiae S288C EPT1; Arabidopsis thaliana AAPT1, AAPT2]
   note: natural substrates, generic
   ids: KEGG R04920
21. CMP-2-aminoethylphosphonate + N-Acylsphingosine <=> Ceramide 2-aminoethylphosphonate + CMP
   enzyme:  (EC 2.7.8)
   note: natural substrates
   ids: KEGG R04921
22. CMP-N-trimethyl-2-aminoethylphosphonate + 1,2-Diacyl-sn-glycerol <=> CMP + Diacylglyceryl-N-trimethyl-2-aminoethylphosphonate
   enzyme: diacylglycerol cholinephosphotransferase (EC 2.7.8.2) [Homo sapiens CEPT1, CHPT1; Mus musculus Cept1, Chpt1; Saccharomyces cerevisiae S288C CPT1, EPT1; Arabidopsis thaliana AAPT1, AAPT2]
   note: natural substrates, generic
   ids: KEGG R04922
23. (2-Amino-1-hydroxyethyl)phosphonate <=> Lipophosphonoglycan
   enzyme: no enzyme assigned
   note: unclear reaction; natural substrates
   ids: KEGG R04924
24. N-Acetyldemethylphosphinothricin + Methylcobalamin + S-Adenosyl-L-methionine + H+ + e- <=> N-Acetylphosphinothricin + Cob(II)alamin + 5'-Deoxyadenosine + L-Methionine
   enzyme: N-acetyldemethylphosphinothricin P-methyltransferase (EC 2.1.1.326)
   note: radical SAM; natural substrates
   ids: KEGG R08873
25. N-Acetyldemethylphosphinothricin tripeptide + Methylcobalamin + S-Adenosyl-L-methionine + H+ + e- <=> N-Acetylbialaphos + Cob(II)alamin + 5'-Deoxyadenosine + L-Methionine
   enzyme: N-acetyldemethylphosphinothricin P-methyltransferase (EC 2.1.1.326)
   note: radical SAM; natural substrates, generic
   ids: KEGG R08875
26. (R)-2-(Phosphonomethyl)malate <=> 2-Oxo-4-phosphonobutanoate
   enzyme: no enzyme assigned
   note: multi-step reaction (similar to TCA cycle, R01325+R01900+R00709 or R01325+R01900+R01899+R00268); natural substrates, multi-step reaction
   ids: KEGG R08881
27. Phosphonoformyl-CMP + 3-Phospho-D-glycerate <=> 1-Carboxyvinyl carboxyphosphonate + CMP + Orthophosphate
   enzyme: no enzyme assigned
   note: multi-step reaction; natural substrates, multi-step reaction
   ids: KEGG R08887
28. 3-Phosphinomethylmalate <=> Deamino-alpha-keto-demethylphosphinothricin
   enzyme: no enzyme assigned
   note: multi-step reaction (similar to R01899+R00268)   enzyme not yet characterized   incomplete reaction; natural substrates, multi-step reaction
   ids: KEGG R08888
29. Phosphonoacetate + H2O = acetate + phosphate
   enzyme: phosphonoacetate hydrolase (EC 3.11.1.2) [Escherichia coli K-12 yjdM]
   note: natural substrates
   ids: KEGG R00318; MetaCyc 3.11.1.2-RXN; BRENDA BR2410
30. 2-hydroxyethylphosphonate + O2 = hydroxymethylphosphonate + formate
   enzyme: 2-hydroxyethylphosphonate dioxygenase (EC 1.13.11.72)
   note: natural substrates
   ids: KEGG R08864; MetaCyc RXN-10824; BRENDA BR50255
31. N-Acetyldemethylphosphinothricin + 2 L-Alanine + 3 ATP + H2O <=> N-Acetyldemethylphosphinothricin tripeptide + 3 AMP + 3 Diphosphate
   enzyme: no enzyme assigned
   note: nonribosomal peptide synthetase; natural substrates, generic
   ids: KEGG R08872
32. 3-phosphonopyruvate = 2-phosphonoacetaldehyde + CO2
   enzyme: phosphonopyruvate decarboxylase (EC 4.1.1.82)
   note: natural substrates
   ids: KEGG R04053; MetaCyc 4.1.1.82-RXN; SABIO-RK 3786; BRENDA BR48645
33. 3-phosphonopyruvate + H2O = pyruvate + phosphate
   enzyme: phosphonopyruvate hydrolase (EC 3.11.1.3)
   note: natural substrates
   ids: KEGG R08200; MetaCyc 3.11.1.3-RXN; SABIO-RK 10262; BRENDA BR48797
34. N-Acetylphosphinothricin + H2O <=> L-Phosphinothricin + Acetate
   enzyme: no enzyme assigned
   note: deacetylase; natural substrates
   ids: KEGG R08874
35. N-Monomethyl-2-aminoethylphosphonate <=> N-Dimethyl-2-aminoethylphosphonate
   enzyme: no enzyme assigned
   note: incomplete reaction   methylation; natural substrates
   ids: KEGG R04925
36. Diacylglyceryl-2-aminoethylphosphonate <=> Diacylglyceryl-N-trimethyl-2-aminoethylphosphonate
   enzyme: no enzyme assigned
   note: incomplete reaction   three-step reaction   methylation; natural substrates, generic
   ids: KEGG R04923
37. N-Acetylbialaphos + H2O <=> Bialaphos + Acetate
   enzyme:  (EC 3.1.1); no enzyme assigned
   note: deacetylase; natural substrates, generic
   ids: KEGG R08876; MetaCyc RXN-10840
38. 2-Oxo-4-phosphonobutanoate <=> FR 900098
   enzyme: no enzyme assigned
   note: multi-step reaction   incomplete reaction; natural substrates, multi-step reaction
   ids: KEGG R08882
39. 1-carboxyvinyl carboxyphosphonate = 3-(hydroxyphosphinoyl)pyruvate + CO2
   enzyme: carboxyvinyl-carboxyphosphonate phosphorylmutase (EC 2.7.8.23) [Arabidopsis thaliana At1g77060]
   note: two-step reaction (see R08868+R08869); natural substrates
   ids: KEGG R05165; MetaCyc 2.7.8.23-RXN; BRENDA BR47910
40. Deamino-alpha-keto-demethylphosphinothricin <=> Demethylphosphinothricin
   enzyme: no enzyme assigned
   note: aminotransferase; natural substrates
   ids: KEGG R08877
41. Hydroxymethylphosphonate <=> Formylphosphonate
   enzyme: no enzyme assigned
   note: putative D-3-phosphoglycerate dehydrogenase   incomplete reaction (unidentified acceptor, possibly NAD+[CPD:C00003]); natural substrates
   ids: KEGG R08865
42. Formylphosphonate <=> Phosphonoformate
   enzyme: no enzyme assigned
   note: putative aldehyde dehydrogenase; natural substrates
   ids: KEGG R08866
Gene names in square brackets are Swiss-Prot proteins with that EC number.

Pathway: Phosphonate and phosphinate metabolism (KEGG pathway; reactions matched in BKMS-react)